EC 1.14.14.102: N-methylcoclaurine 3'-monooxygenase (BRENDA)
Reaction: (S)-N-methylcoclaurine + [reduced NADPH-hemoprotein reductase] + O2 = (S)-3'-hydroxy-N-methylcoclaurine + [oxidized NADPH-hemoprotein reductase] + H2O
Class: Oxidoreductases > Acting on paired donors, with incorporation or reduction of molecular oxygen > With reduced flavin or flavoprotein as one donor, and incorporation of one atom of oxygen into the other donor
Synonyms: N-methylcoclaurine 3'-hydroxylase, Cytochrome P450 80B1, Cytochrome P450 80B2, CYP80B1, (S)-N-methylcoclaurine 3'-hydroxylase, (S)-methylcoclaurine-3'-hydroxylase, CYP80B3, (S)-N-methylcoclaurine-3'-hydroxylase, NMCH, (S)-N-methylcoclaurine-3-hydroxylase, LOC104585940, CYP80B
BRENDA pathways: (S)-reticuline biosynthesis
KEGG pathways: Biosynthesis of secondary metabolites; Isoquinoline alkaloid biosynthesis
MetaCyc pathways: (S)-reticuline biosynthesis I

Pauli, H.H.; Kutchan, T.M. Molecular cloning and functional heterologous expression of two alleles encoding (S)-N-methylcoclaurine 3'-hydroxylase (CYP80B1), a new methyl jasmonate-inducible cytochrome P-450-dependent mono-oxygenase of benzylisoquinoline alkaloid biosynthesis (1998), Plant J., 13, 793-801.
Organisms: Eschscholzia californica
Protein: california poppy
Natural substrates and products: (S)-N-methylcoclaurine + [reduced NADPH-hemoprotein reductase] + O2 -> (S)-3'-hydroxy-N-methylcoclaurine + [oxidized NADPH-hemoprotein reductase] + H2O
Substrates and products: (S)-N-methylcoclaurine + [reduced NADPH-hemoprotein reductase] + O2 -> (S)-3'-hydroxy-N-methylcoclaurine + [oxidized NADPH-hemoprotein reductase] + H2O (absolute requirement for an N-methyl group, a 4'-hydroxyl moiety and S-configuration at carbon atom 1)
KM: 0.015 mM for (S)-N-methylcoclaurine
pH optimum: 7.5 (Tris-HCl buffer)
Temperature optimum: 35 °C
Cloning: expressed in Saccharomyces cerevisiae and Spodoptera frugiperda

Huang, F.C.; Kutchan, T.M. Distribution of morphinan and benzo[c]phenanthridine alkaloid gene transcript accumulation in Papaver somniferum (2000), Phytochemistry, 53, 555-564.
Organisms: Papaver bracteatum, Papaver orientale, Papaver rhoeas, Papaver somniferum
Natural substrates and products: the enzyme is necessary for synthesis of the central tetrahydrobenzylisoquinoline alkaloid intermediate (S)-reticuline [Papaver bracteatum, Papaver rhoeas, Papaver orientale]; the enzyme is necessary for synthesis of the central tetrahydrobenzylisoquinoline alkaloid intermediate (S)-reticuline. Accumulates in response to elicitor treatment [Papaver somniferum]
Source tissue: flower bud [Papaver somniferum]; fruit capsule [Papaver somniferum]; leaf [Papaver bracteatum, Papaver rhoeas, Papaver orientale]; leaf (lamina and mid rib) [Papaver somniferum]; root [Papaver somniferum]; stem [Papaver somniferum]
Names used: CYP80B1 [Papaver somniferum, Papaver bracteatum, Papaver rhoeas, Papaver orientale]

Alcantara, J.; Bird, D.A.; Franceschi, V.R.; Facchini, P.J. Sanguinarine biosynthesis is associated with the endoplasmic reticulum in cultured opium poppy cells after elicitor treatment (2005), Plant Physiol., 138, 173-183.
Organisms: Papaver somniferum
Natural substrates and products: (S)-N-methylcoclaurine + [reduced NADPH-hemoprotein reductase] + O2 -> (S)-3'-hydroxy-N-methylcoclaurine + [oxidized NADPH-hemoprotein reductase] + H2O (one of the key enzymes in biosynthesis of benzylisoquinoline alkaloids in the opium poppy, CYP80B1 catalyzes the second to last step in the formation of (S)-reticuline, the last common intermediate in sanguinarine and morphine biosynthesis, overview)
Substrates and products: (S)-N-methylcoclaurine + [reduced NADPH-hemoprotein reductase] + O2 -> (S)-3'-hydroxy-N-methylcoclaurine + [oxidized NADPH-hemoprotein reductase] + H2O (specific for the substrate)
Cofactors: cytochrome P450 (P450-dependent hydroxylase)
Metals and ions: Fe2+ (P450-dependent hydroxylase)
Activators (+): CYP80B1 is rapidly induced to high levels in response to fungal elicitor treatment
Localisation: endoplasmic reticulum membrane (membrane-bound, CYP80B1 from opium poppy contains a noncleavable N-terminal ER-signal peptide)
Source tissue: cell culture
Names used: (S)-N-methylcoclaurine 3'-hydroxylase; CYP80B1

Samanani, N.; Alcantara, J.; Bourgault, R.; Zulak, K.G.; Facchini, P.J. The role of phloem sieve elements and laticifers in the biosynthesis and accumulation of alkaloids in opium poppy (2006), Plant J., 47, 547-563.
Organisms: Papaver somniferum
Protein: cv. Louisiana
Natural substrates and products: (S)-N-methylcoclaurine + [reduced NADPH-hemoprotein reductase] + O2 -> (S)-3'-hydroxy-N-methylcoclaurine + [oxidized NADPH-hemoprotein reductase] + H2O (the catalyzes step 5 in the unique, cell type-specific biosynthesis of benzylisoquinoline alkaloids in the opium poppy, biosynthetic pathway leading from L-DOPA to morphine, overview)
Substrates and products: (S)-N-methylcoclaurine + [reduced NADPH-hemoprotein reductase] + O2 -> (S)-3'-hydroxy-N-methylcoclaurine + [oxidized NADPH-hemoprotein reductase] + H2O
Cofactors: cytochrome P450 (P450-dependent hydroxylase)
Metals and ions: Fe2+ (P450-dependent hydroxylase)
Localisation: endoplasmic reticulum membrane (membrane-bound, in sieve element ER); subcellular localization study
Source tissue: phloem (localization in the sieve elements adjacent or proximal to laticifers in the root and hypocotyl of opium poppy seedlings); root (phloem); seedling (root phloem, the abundance of the enzyme increases rapidly between 1 and 3 days after seed germination)
Cloning: heterologous expression
Purification: recombinant enzyme
Names used: (S)-N-methylcoclaurine 3'-hydroxylase; CYP80B1

Cho, H.Y.; Son, S.Y.; Rhee, H.S.; Yoon, S.Y.; Lee-Parsons, C.W.; Park, J.M. Synergistic effects of sequential treatment with methyl jasmonate, salicylic acid and yeast extract on benzophenanthridine alkaloid accumulation and protein expression in Eschscholtzia californica suspension cultures (2008), J. Biotechnol., 135, 117-122.
Organisms: Eschscholzia californica
Natural substrates and products: (S)-N-methylcoclaurine + [reduced NADPH-hemoprotein reductase] + O2 -> (S)-3'-hydroxy-N-methylcoclaurine + [oxidized NADPH-hemoprotein reductase] + H2O (the enzyme is involved in the sanguinarine biosynthetic pathway, overview)
Substrates and products: (S)-N-methylcoclaurine + [reduced NADPH-hemoprotein reductase] + O2 -> (S)-3'-hydroxy-N-methylcoclaurine + [oxidized NADPH-hemoprotein reductase] + H2O
Activators (+): sequential treatment with methyl jasmonate, salicylic acid, and yeast extract leads to accumulation of benzophenanthridine alkaloids and increased expression of involved synthesizing enzymes, sequential treatment using different signal elicitors is more effective than single elicitor or simultaneous treatment with the elicitors, overview
Source tissue: cell suspension culture
Names used: (S)-methylcoclaurine-3'-hydroxylase; CYP80B1

Frick, S.; Kramell, R.; Kutchan, T.M. Metabolic engineering with a morphine biosynthetic P450 in opium poppy surpasses breeding (2007), Metab. Eng., 9, 169-176.
Organisms: Papaver somniferum
Protein: cv. C048-6-14-64
Natural substrates and products: (S)-N-methylcoclaurine + [reduced NADPH-hemoprotein reductase] + O2 -> (S)-3'-hydroxy-N-methylcoclaurine + [oxidized NADPH-hemoprotein reductase] + H2O (the enzyme catalyzes a key regulation step in morphine biosynthesis)
Substrates and products: (S)-N-methylcoclaurine + [reduced NADPH-hemoprotein reductase] + O2 -> (S)-3'-hydroxy-N-methylcoclaurine + [oxidized NADPH-hemoprotein reductase] + H2O
Cofactors: cytochrome P450 (dependent on)
Metals and ions: Fe2+ (a cytochrome P450 enzyme)
Cloning: gene cyp80b3, overexpression in Papaver somniferum plants, expression of anti-sense constructs, construction of transgenic plants using the Agrobacterium tumefaciens, strain AGL1, transfection method, expression of antisense cyp80b3 leads to a reduction of total alkaloid in latex up to 84%, phenotype, overview, enzyme overexpression results in an up to 450% increase in the amount of total alkaloid in latex without changing the ratio of the individual alkaloids, or together with an overall increase in the ratio of morphine
Application: biotechnology (the enzyme provides practical means to genetically engineer valuable secondary metabolites in this important medicinal plant)
Names used: (S)-N-methylcoclaurine 3'-hydroxylase; CYP80B3

Zhou, J.; Peng, S.; Lei, N.; Liao, H.; Chen, F. Molecular cloning and sequence analysis of (S)-N-methylcoclaurine-3'-hydroxylase gene in Coptis chinensis (2008), Zhong Cao Yao, 39, 419-423.
Organisms: Coptis chinensis
Protein: B2BF50
Natural substrates and products: (S)-N-methylcoclaurine + [reduced NADPH-hemoprotein reductase] + O2 -> (S)-3'-hydroxy-N-methylcoclaurine + [oxidized NADPH-hemoprotein reductase] + H2O
Cofactors: heme
Function: metabolism (benzylisoquinoline alkaloid biosynthesis)
Source tissue: leaf
Molecular weight: 55040 Da (calculated from amino acids, 488 amino acids, 1680 bp)
Cloning: PDR-amplification
Application: medicine (traditional Chinese medicinal plant containing benzylisoquinoline alkaloids as active agents)
Names used: (S)-N-methylcoclaurine-3'-hydroxylase; CYP80B3

Desgagne-Penix, I.; Facchini, P. Systematic silencing of benzylisoquinoline alkaloid biosynthetic genes reveals the major route to papaverine in opium poppy (2012), Plant J., 72, 331-344.
Organisms: Papaver somniferum
Natural substrates and products: (S)-N-methylcoclaurine + [reduced NADPH-hemoprotein reductase] + O2 -> (S)-3'-hydroxy-N-methylcoclaurine + [oxidized NADPH-hemoprotein reductase] + H2O
Function: malfunction (enzyme silencing is associated with a 22% reduction in total alkaloid accumulation, with a notable decrease in the levels of thebaine and codeine compared with controls. In contrast, absolute levels of morphine and papaverine are not affected)
Names used: N-methylcoclaurine 3'-hydroxylase; NMCH

Yang, M.; Zhu, L.; Li, L.; Li, J.; Xu, L.; Fen, J.; Liu, Y. Digital gene expression analysis provides insight into the transcript profile of the genes involved in aporphine alkaloid biosynthesis in lotus (Nelumbo nucifera) (2017), Front. Plant Sci., 8, 80 .
Organisms: Nelumbo nucifera
Protein: LOC104585940 (A0A1U7Z269) (isozyme 2; 2 isozymes, 2 cultivars)
Natural substrates and products: (S)-N-methylcoclaurine + [reduced NADPH-hemoprotein reductase] + O2 -> (S)-3'-hydroxy-N-methylcoclaurine + [oxidized NADPH-hemoprotein reductase] + H2O
Cofactors: cytochrome P-450; NADPH-hemoprotein reductase (A flavoprotein containing both FMN and FAD. This enzyme catalyses the transfer of electrons from NADPH, an obligatory two-electron donor, to microsomal P-450 monooxygenases, EC 1.14.14._)
Function: metabolism (the enzyme is involved in the common pathway of benzylisoquinoline alkaloid biosynthesis and the aporphine alkaloid bisynthesis pathway in lotus, overview. A series of enzymes, norcoclaurine 6-O-methyltransferase (6OMT), coclaurineN-methyltransferase (CNMT), (S)-N-methylcoclaurine-3-hydroxylase (NMCH), and 3-hydroxy-N-methylcoclaurine 4'-O-methyltransferase(4'OMT), exhibit catalytic activity to yield the central branchpoint intermediate (S)-reticuline); physiological function (the expression of isozyme 1 is low in the two cultivars, so it may have little effect on alkaloid contents. The expression of CYP80B, NNU08355, has a positive effect on aporphine alkaloids content in lotus, but exhibits phenotypic lag, which might be because of NMCH which acts early in the benzylisoquinoline alkaloid biosynthetic pathway)
Source tissue: leaf
Cloning: gene LOC104585940 encoding isozyme 2, DNA and amino acid sequence determination and analysis, phylogenetic analysis, quantitative RT-PCR enzyme expression analysis
Names used: (S)-N-methylcoclaurine-3-hydroxylase; CYP80B; LOC104585940 (locus name); N-methylcoclaurine 3'-hydroxylase; NMCH